# Pulvomycin
KEGG compound C12070

## Properties
Formula: C47H66O13
Exact mass: 838.4503
Mol weight: 839.02

## Cross-references
CAS: 11006-66-9
PubChem: 14223
ChEBI: 29668
KNApSAcK: C00018708
NIKKAJI: J54.936C
